A biochemical reaction

[Equation]
D-Glyceraldehyde 3-phosphate + H2O + 2 Oxidized ferredoxin <=> 3-Phospho-D-glycerate + 2 H+ + 2 Reduced ferredoxin

[Compounds]
* H2O (C00001, H2O)
* H+ (C00080, H)
* D-Glyceraldehyde 3-phosphate (C00118, C3H7O6P)
* Reduced ferredoxin (C00138)
* Oxidized ferredoxin (C00139)
* 3-Phospho-D-glycerate (C00197, C3H7O7P)

[Substrate-product pairs]
* D-Glyceraldehyde 3-phosphate / 3-Phospho-D-glycerate (RC00242)

[Pathways]
* Glycolysis / Gluconeogenesis (map00010)
* Metabolic pathways (map01100)
* Microbial metabolism in diverse environments (map01120)
* Carbon metabolism (map01200)
* Biosynthesis of amino acids (map01230)

[Modules]
* Glycolysis (Embden-Meyerhof pathway), glucose => pyruvate (M00001)
* Glycolysis, core module involving three-carbon compounds (M00002)

The reaction described above: D-glyceraldehyde-3-phosphate:ferredoxin oxidoreductase
KEGG reaction R07159

[Enzymes]
* glyceraldehyde-3-phosphate dehydrogenase (ferredoxin) (EC 1.2.7.6)

[Orthologs]
* glyceraldehyde-3-phosphate dehydrogenase (ferredoxin) (gapor, K11389)

[Cross-references]
* RHEA: 24151
